Pathway: S-adenosyl-L-methionine biosynthesis
Organism: Bifidobacterium longum subsp. infantis (strain ATCC 15697 / DSM 20088 / JCM 1222 / NCTC 11817 / S12)

Class: Amino-acid biosynthesis

Sub-pathway: S-adenosyl-L-methionine from L-methionine
Step 1 of 1: S-adenosylmethionine synthase, gene metK (Blon_2136), UniProt B7GUQ1, EC 2.5.1.6
  L-methionine + ATP + H2O = S-adenosyl-L-methionine + phosphate + diphosphate [RHEA:21080]
  Cofactors: Mg(2+), K(+)
  Location: Cytoplasm
  Evidence for the pathway: by sequence model
